# CRP
Type: protein
Organism: Homo sapiens
Identifier: P02741
Protein name: C-reactive protein

Targets:
- CRP down-regulates the activity of GCH1 (indirect). PMID 17942113
- CRP destabilizes NOS3 (indirect). PMID 17942113
- CRP down-regulates the quantity of IL10 by post transcriptional regulation (indirect). PMID 16917108
- CRP increases the expression of CCL2 by transcriptional regulation (indirect). PMID 26961257
- CRP increases the expression of CXCL8 by transcriptional regulation (indirect). PMID 26961257
- CRP increases the expression of LPL by transcriptional regulation (indirect). PMID 18708524
- CRP represses the expression of GCH1 by transcriptional regulation (indirect). PMID 17942113
- CRP represses the expression of IL10 by translation regulation (indirect). PMID 16917108